MNXR145134: protein-disulfide reductase (glutathione)

Reaction: glutathione disulfide (MNXM1371191) + a protein with reduced L-cysteine residues (MNXM727801) = 2 glutathione (MNXM490899) + a protein with a disulfide bond (MNXM727799)
Mass and charge balanced.
Compounds:
- glutathione disulfide (MNXM1371191; chebi:58297), C20H30N6O12S2, charge -2, SMILES [NH3+][C@@H](CCC(=O)N[C@@H](CSSC[C@H](NC(=O)CC[C@H]([NH3+])C(=O)[O-])C(=O)NCC(=O)[O-])C(=O)NCC(=O)[O-])C(=O)[O-]
- a protein with reduced L-cysteine residues (MNXM727801; metacycM:Protein-Red-Disulfides), C6H11N3O2S2*3, charge 0, SMILES [*]N[C@@H](CS)C(=O)N[*]N[C@@H](CS)C([*])=O
- glutathione (MNXM490899; chebi:57925), C10H16N3O6S, charge -1, SMILES [NH3+][C@@H](CCC(=O)N[C@@H](CS)C(=O)NCC(=O)[O-])C(=O)[O-]
- a protein with a disulfide bond (MNXM727799; metacycM:Protein-Ox-Disulfides), C6H9N3O2S2*3, charge 0, SMILES [*]N[C@H]1CSSC[C@@H](C([*])=O)N[*]NC1=O
EC numbers: 1.8.4.2 (protein-disulfide reductase (glutathione))

The same reaction in each source database:
- MetaCyc PRODISULFREDUCT-RXN: 2 glutathione + a protein with a disulfide bond => glutathione disulfide + a protein with reduced L-cysteine residues
